GluR regulon
Caulobacter sp. K31, RegPrecise 3

Biological process: Carbohydrate metabolism
Effector: Glucose
Regulator family: LacI
Regulator locus tag: Caul_1442
Regulog: GluR - Caulobacterales
Regulator type: Transcription factor
Size: 11 genes in 5 operons
Method: comparative genomics reconstruction; positions are relative to the first gene's start codon

Regulated operons:
- ppdK. Site: CCGAGACAACGTTGTCATTG at -208 (score 6). Genes: ppdK (Caul_2179): Pyruvate,phosphate dikinase (EC 2.7.9.1).
- gluR. Site: CCTTGACAAGGCTGTCATGC at -68 (score 5.9). Genes: gluR (Caul_1442): Predicted transcriptional regulator for central carbohydrate metabolism, LacI family.
- pykA. Site: GCTAGACAACGTTGTCAGGC at -119 (score 5.7). Genes: pykA (Caul_1443): Pyruvate kinase (EC 2.7.1.40).
- sucC-sucD-sucA-sucB. Site: CCATGACAAGGCTGTCATTC at -245 (score 6). Genes: sucC (Caul_0229): Succinyl-CoA ligase [ADP-forming] beta chain (EC 6.2.1.5); sucD (Caul_0230): Succinyl-CoA ligase [ADP-forming] alpha chain (EC 6.2.1.5); sucA (Caul_0231): 2-oxoglutarate dehydrogenase E1 component (EC 1.2.4.2); sucB (Caul_0232): Dihydrolipoamide succinyltransferase component (E2) of 2-oxoglutarate dehydrogenase complex (EC 2.3.1.61).
- zwf-pgl-edd-glk. Site: TCATGACAACGTTGTCATAG at -30 (score 6.5). Genes: zwf (Caul_1438): Glucose-6-phosphate 1-dehydrogenase (EC 1.1.1.49); pgl (Caul_1439): 6-phosphogluconolactonase (EC 3.1.1.31), eukaryotic type; edd (Caul_1440): Phosphogluconate dehydratase (EC 4.2.1.12); glk (Caul_1441): Glucokinase (EC 2.7.1.2).
